Category: Familial benign neonatal epilepsy
Organism: Homo sapiens
Source: DisGeNet, disease

Members (5):
1. KCNQ2, KCNQ3, PRRT2, SCN2A, SCN8A